Organism: Mus musculus
Source: CORUM 5.0

Subunits:
E2f5
Hdac1
Rbl2

Complex: E2f5-Hdac1-Rbl2 complex